A human disease entry

## Genes
- (MDDGB1) POMT1 (protein O-mannosyltransferase 1)
- (MDDGB2) POMT2 (protein O-mannosyltransferase 2)
- (MDDGB3) POMGNT1 (protein O-linked mannose N-acetylglucosaminyltransferase 1 (beta 1,2-))
- (MDDGB4) FKTN (fukutin)
- (MDDGB5/MDC1C) FKRP (fukutin related protein)
- (MDDGB6/MDC1D) LARGE1 (LARGE xylosyl- and glucuronyltransferase 1)
- (MDDGB14) GMPPB (GDP-mannose pyrophosphorylase B)
- (MDDGB15) DPM3 (dolichyl-phosphate mannosyltransferase subunit 3, regulatory)

## Pathways
- Mannose type O-glycan biosynthesis (hsa00515)
- Other types of O-glycan biosynthesis (hsa00514)

## Networks
- O-Glycan biosynthesis (nt06013)

The disease described above: Muscular dystrophy-dystroglycanopathy type B
KEGG disease H01960
Category: Inherited metabolic disorder

Muscular dystrophies due to reduced glycosylation of alpha-dystroglycan have emerged as a common group of conditions, now referred to as dystroglycanopathies. The phenotypic severity of dystroglycanopathy patients is extremely variable. The most severe clinical spectrum (type A, H00120) is characterized by congenital muscular dystrophy with severe structural brain and eye abnormalities. Conversely, the mildest clinical spectrum (type C, H01959) is with limb-girdle muscular dystrophy. Muscular dystrophy-dystroglycanopathy type B (MDDGB) is an intermediate phenotype between type A and C. MDDGB is characterized by early onset of muscle weakness, mental retardation, and mild brain anomalies.

## Parent group
- Congenital muscular dystrophies (CMD/MDC)
- Muscular dystrophy-dystroglycanopathy

## Subgroups
- Congenital muscular dystrophy type 1C (MDC1C)
- Congenital muscular dystrophy type 1D (MDC1D)

## Classification
- Human diseases in ICD-11 classification > 08 Diseases of the nervous system > Diseases of neuromuscular junction or muscle > Primary disorders of muscles > 8C70  Muscular dystrophy
- Pathway-based classification of diseases > Glycan/glycoprotein metabolism > nt06013  O-Glycan biosynthesis

## Cross-references
- ICD-11: 8C70.6
- MeSH: D058494
- OMIM: 613155 613156 613151 613152 606612 608840 615351 618992

## References
- Godfrey C et al. Refining genotype phenotype correlations in muscular dystrophies with defective glycosylation of dystroglycan. Brain 130:2725-35 (2007) doi:10.1093/brain/awm212
- Messina S et al. Congenital muscular dystrophy with defective alpha-dystroglycan, cerebellar hypoplasia, and epilepsy. Neurology 73:1599-601 (2009) doi:10.1212/WNL.0b013e3181c0d47a
- van Reeuwijk J et al. The expanding phenotype of POMT1 mutations: from Walker-Warburg syndrome to congenital muscular dystrophy, microcephaly, and mental retardation. Hum Mutat 27:453-9 (2006) PMID:16575835 [MDDGB1]
- Yanagisawa A et al. New POMT2 mutations causing congenital muscular dystrophy: identification of a founder mutation. Neurology 69:1254-60 (2007) PMID:17634419 [MDDGB2]
- Clement E et al. Brain involvement in muscular dystrophies with defective dystroglycan glycosylation. Ann Neurol 64:573-82 (2008) PMID:19067344 [MDDGB3]
- Mercuri E et al. Congenital muscular dystrophies with defective glycosylation of dystroglycan: a population study. Neurology 72:1802-9 (2009) PMID:19299310 [MDDGB4]
- Brockington M et al. Mutations in the fukutin-related protein gene (FKRP) cause a form of congenital muscular dystrophy with secondary laminin alpha2 deficiency and abnormal glycosylation of alpha-dystroglycan. Am J Hum Genet 69:1198-209 (2001) PMID:11592034 [MDDGB5/MDC1C]
- Longman C et al. Mutations in the human LARGE gene cause MDC1D, a novel form of congenital muscular dystrophy with severe mental retardation and abnormal glycosylation of alpha-dystroglycan. Hum Mol Genet 12:2853-61 (2003) PMID:12966029 [MDDGB6/MDC1D]
- Carss KJ et al. Mutations in GDP-mannose pyrophosphorylase B cause congenital and limb-girdle muscular dystrophies associated with hypoglycosylation of alpha-dystroglycan. Am J Hum Genet 93:29-41 (2013) PMID:23768512 [MDDGB14]
- Fu J et al. Novel mutations in DPM3 cause dystroglycanopathy with central nervous system involvement. Clin Genet 96:590-591 (2019) PMID:31469168 [MDDGB15]
